MNXR108089: oxoglutarate dehydrogenase (succinyl-transferring)

Reaction: thiamine diphosphate + [Dihydrolipoyllysine-residue succinyltransferase] S-succinyldihydrolipoyllysine = 3-carboxy-1-hydroxypropylthiamine diphosphate + Enzyme N6-(lipoyl)lysine
Not balanced or not checked.
EC numbers: 1.2.4.2 (oxoglutarate dehydrogenase (succinyl-transferring))

The same reaction in each source database:
- KEGG R03316: 3-Carboxy-1-hydroxypropyl-ThPP + Enzyme N6-(lipoyl)lysine <=> [Dihydrolipoyllysine-residue succinyltransferase] S-succinyldihydrolipoyllysine + Thiamin diphosphate
